3-Methylcrotonyl-CoA Carboxylase Deficiency Type I
Source: PathBank, through Pathway Commons. Organism: Homo sapiens.
Pathway Commons derived these pairs by rule from the database's reactions. Any PMIDs belong to those reactions, and may not test the pair.

Network:
ABAT catalyses a step that precedes the step catalysed by ALDH2, AOX1; ALDH6A1 [PMID 1527093, 6418146, 10947204, 11238307, 15304357].
ACAA2 catalyses a step that precedes the step catalysed by ACAT1 [PMID 676035, 3709573, 4721607, 7649996, 7775433, 7923814 and 14 more]; ALDH6A1 [PMID 1527093, 4721607, 6418146, 7649996, 7775433, 7923814 and 11 more]; DBT [PMID 1429740, 2188967, 2914958, 4721607, 7649996, 7775433 and 15 more]; HMGCS2 [PMID 7649996, 7775433, 7893153, 7923814, 9469587, 9568246 and 10 more]; PCCA, PCCB [PMID 3460076, 8188292, 9469587, 9819701, 10407780].
ACAD8 catalyses a step that precedes the step catalysed by ACADM, ACADS, ACADSB; ECHS1 [PMID 2565344, 3035565, 7558027, 7698750, 8276399, 8824301 and 8 more].
ACADM catalyses a step that precedes the step catalysed by ACAD8, ACADSB [PMID 1047780, 2565344, 3035565, 7698750, 8276399, 8973539 and 10 more]; ACADS [PMID 1047780, 2565344, 3035565, 7698750, 8276399, 8973539 and 9 more]; ECHS1 [PMID 1047780, 2565344, 3035565, 3597357, 7558027, 7698750 and 19 more]; IVD [PMID 1047780, 8973539, 9214289, 9469587, 9819701, 10407780 and 1 more].
ACADS catalyses a step that precedes the step catalysed by ACAD8, ACADSB [PMID 2565344, 3035565, 7698750, 8276399, 12359132, 12359260 and 1 more]; ACADM [PMID 2565344, 3035565, 7698750, 8276399, 12359132, 12359260 and 3 more]; ECHS1 [PMID 2565344, 3035565, 3597357, 7558027, 7698750, 8276399 and 9 more]; IVD.
ACADSB catalyses a step that precedes the step catalysed by ACAD8 [PMID 1047780, 2565344, 3035565, 7698750, 8276399, 8973539 and 8 more]; ACADM [PMID 1047780, 1730577, 1912723, 2565344, 3035565, 7318031 and 14 more]; ACADS [PMID 1047780, 2565344, 3035565, 7698750, 8276399, 8973539 and 9 more]; ECHS1 [PMID 1047780, 1730577, 1912723, 1988037, 2112956, 2565344 and 21 more]; IVD [PMID 1047780, 8973539, 9214289, 9469587, 9819701, 10407780 and 1 more].
ACAT1 catalyses a step that precedes the step catalysed by ACAA2 [PMID 676035, 3597357, 3709573, 4062874, 4721607, 7649996 and 17 more]; ALDH2; ALDH6A1 [PMID 676035, 1527093, 6418146, 10947204, 17371050, 20167786 and 1 more]; BCKDHA, DBT [PMID 676035, 1429740, 2188967, 2365818, 2914958, 3718468 and 8 more]; BCKDHB [PMID 676035, 1429740, 2188967, 2365818, 2699399, 2914958 and 10 more]; DLD [PMID 676035, 1429740, 1542694, 2188967, 2365818, 2914958 and 19 more]; HMGCS2 [PMID 676035, 3709573, 5725512, 7893153, 11479731, 17371050]; OXCT1 [PMID 10964512, 11756565].
ALDH6A1 catalyses a step that precedes the step catalysed by ACADM [PMID 1527093, 2565344, 3035565, 7698750, 8276399, 10947204 and 3 more]; ACAT1 [PMID 676035, 1527093, 6418146, 10947204, 17371050]; HMGCS2 [PMID 1527093, 6418146, 7893153, 10947204]; MCCC1, MCCC2 [PMID 10947204, 11170888]; PCCA, PCCB [PMID 1527093, 3460076, 6765947, 8188292, 8434582, 10947204 and 2 more].
AUH catalyses a step that precedes the step catalysed by HMGCL [PMID 3082934, 8027038, 11129331, 11738050, 12434311].
BCAT1 catalyses a step that precedes the step catalysed by BCKDHA, BCKDHB [PMID 2365818, 6933702, 9621512].
BCKDHA catalyses a step that precedes the step catalysed by BCKDHB [PMID 1429740, 2699399, 2914958, 9665099]; PCCA, PCCB [PMID 3718468, 8434582].
BCKDHB catalyses a step that precedes the step catalysed by BCKDHA; PCCA, PCCB [PMID 3718468, 8434582].
DBT catalyses a step that precedes the step catalysed by ACAD8 [PMID 1429740, 2365818, 2914958, 11013134]; ACADM [PMID 1429740, 2914958, 11013134]; ACADSB [PMID 1429740, 2914958, 9621512, 11013134]; ACADS, DLD; IVD [PMID 1429740, 2365818, 2914958, 7640268, 9214289]; PCCA, PCCB [PMID 3718468, 8434582].
DLD catalyses a step that precedes the step catalysed by BCKDHA, HSD17B10; BCKDHB [PMID 1429740, 2699399, 2914958, 9665099, 15355973]; HMGCS2 [PMID 3174635, 7893153, 9045657, 11479731, 12372595, 16049940 and 1 more]; PCCA, PCCB [PMID 3718468, 8434582].
ECHS1 catalyses a step that precedes the step catalysed by ABAT; ACADM [PMID 1047780, 2565344, 3035565, 7698750, 7923814, 8188708 and 15 more]; ALDH2 [PMID 12654921, 20195903, 20490924]; ALDH6A1 [PMID 1527093, 6418146, 8188708, 10947204, 11580916]; AOX1 [PMID 4452359, 6137188, 7567999, 7834997, 8962082, 11750882]; HIBCH [PMID 8824301, 13457352, 26251176]; HMGCS2 [PMID 7893153, 20195903, 20490924]; HSD17B10 [PMID 1121275, 4452359, 6137188, 7558027, 7567999, 7649996 and 26 more].
HIBADH catalyses a step that precedes the step catalysed by ABAT [PMID 7527207, 16466957]; ALDH2, AOX1; ALDH6A1 [PMID 1527093, 7527207, 10947204, 13416257, 16466957].
HIBCH catalyses a step that precedes the step catalysed by ACAA2 [PMID 13457352, 18371312]; ACAT1 [PMID 3709573, 5725512, 8824301, 13457352, 17371050]; ALDH2, ECHS1; ALDH6A1 [PMID 1527093, 8824301, 10947204, 13457352]; BCKDHA, BCKDHB, DBT [PMID 2188967, 2365818, 3718468, 7918575, 8824301, 9621512 and 4 more]; DLD [PMID 2188967, 2365818, 3174635, 3718468, 7918575, 8076640 and 12 more]; HIBADH [PMID 8824301, 13416257, 13457352, 16466957].
HMGCL catalyses a step that precedes the step catalysed by ACAA2 [PMID 4721607, 7649996, 7775433, 7923814, 8241273, 8440722 and 10 more]; ACAT1 [PMID 676035, 8027038, 8440722, 11129331, 17371050, 20167786 and 1 more]; HMGCS2 [PMID 7893153, 8027038, 8440722, 11129331, 11479731]; OXCT1 [PMID 6016620, 8027038, 8440722, 8751852, 10964512, 11129331 and 1 more].
HMGCS2 catalyses a step that precedes the step catalysed by ACAA2 [PMID 7649996, 7775433, 7893153, 7923814, 9469587, 9568246 and 10 more]; ACADSB, ALDH2; ACAT1 [PMID 676035, 3709573, 5725512, 7893153, 11479731, 17371050]; ALDH6A1 [PMID 1527093, 6418146, 7893153, 10947204, 11479731]; BCKDHA, DBT [PMID 1429740, 2188967, 2365818, 2914958, 3718468, 7893153 and 6 more]; BCKDHB [PMID 1429740, 2188967, 2365818, 2699399, 2914958, 3718468 and 8 more]; DLD [PMID 1429740, 1542694, 2188967, 2365818, 2914958, 3174635 and 17 more]; HMGCL [PMID 7893153, 8027038, 8440722, 11129331, 11479731].
HSD17B10 catalyses a step that precedes the step catalysed by ACAA2 [PMID 7567999, 7649996, 7775433, 7846063, 7923814, 7946524 and 15 more]; ALDH2, DLD; HMGCS2 [PMID 7893153, 17143551, 17143552].
IVD catalyses a step that precedes the step catalysed by ACADM, ACADS, ACADSB.
MCEE catalyses a step that precedes the step catalysed by MMUT [PMID 1346616, 1670635, 1970180, 1977311, 2567699, 7909321 and 13 more].
MMUT catalyses a step that precedes the step catalysed by OXCT1 [PMID 1346616, 2567699, 6016620, 8751852, 8990001, 10964512 and 7 more].
OXCT1 catalyses a step that precedes the step catalysed by ACAA2 [PMID 18371312]; ACAT1 [PMID 3709573, 6016620, 8751852, 10964512, 11756565, 17371050]; HMGCS2 [PMID 6016620, 7893153, 8751852, 10964512, 11479731, 11756565].
Each of PCCA, PCCB catalyses a step that precedes the step catalysed by MCEE [PMID 3460076, 6765947, 8188292, 8434582, 11481338, 13752080 and 2 more].
Coenzyme A is consumed under control of ACAA2, ALDH6A1, DBT.
acetoacetic acid is consumed under control of OXCT1 [PMID 8751852, 11756565].
acetoacetyl-CoA is consumed under control of HMGCS2.
acetyl-CoA is consumed under control of ACAT1, HMGCS2.
water is consumed under control of ALDH2, ALDH6A1, HMGCS2.
succinyl-CoA is consumed under control of OXCT1.
(2S,3S)-3-hydroxy-2-methylbutanoyl-CoA is consumed under control of HSD17B10 [PMID 12696021, 15342248].
(R)-methylmalonyl-CoA is consumed under control of MMUT [PMID 1670635, 1970180, 1977311, 2567699, 7909321, 8990001 and 10 more].
(S)-methylmalonyl-CoA is consumed under control of MCEE [PMID 11481338, 13934211].
(3S)-3-hydroxy-3-methylglutaryl-CoA is consumed under control of HMGCL [PMID 8440722, 11111079, 11129331].
2-methylacetoacetyl-CoA is consumed under control of ACAA2, HSD17B10.
2-methylbutanoyl-CoA is consumed under control of ACADM, ACADS, ACADSB.
2-methylcrotonoyl-CoA is consumed under control of ACADM, ECHS1.
isobutyryl-CoA is consumed under control of ACAD8, ACADM, ACADS, ACADSB.
3-methylbut-2-enoyl-CoA is consumed under control of ACADM, MCCC1, MCCC2.
isovaleryl-CoA is consumed under control of ACADM, IVD.
trans-3-methylglutaconyl-CoA is consumed under control of AUH [PMID 3082934, 11738050, 12434311].
propionyl-CoA is consumed under control of PCCA, PCCB [PMID 6765947, 13752080, 16023992].
Each of L-leucine, L-valine, L-isoleucine is consumed under control of BCAT1 [PMID 6933702, 9165094].
NAD(+) is consumed under control of ALDH2, ALDH6A1, DLD.
Each of L-glutamic acid, (S)-3-aminoisobutyric acid is consumed under control of ABAT.
Each of 3-methyl-2-oxobutanoic acid, lipoamide, 3-methyl-2-oxovaleric acid, 4-methyl-2-oxopentanoic acid, 2-methyl-1-hydroxypropylthiamine diphosphate, 3-Methyl-1-hydroxybutyl-ThPP, thiamine(1+) diphosphate is consumed under control of BCKDHA, BCKDHB.
hydrogencarbonate is consumed under control of MCCC1, MCCC2 [PMID 7059658, 7356336, 11170888, 11181649, 11406611, 16023992]; PCCA, PCCB [PMID 3460076, 8188292, 8434582].
Each of S(8)-(2-methylpropanoyl)dihydrolipoamide, S(8)-(3-methylbutanoyl)dihydrolipoamide, S(8)-(2-methylbutanoyl)dihydrolipoamide is consumed under control of DBT.
dihydrolipoamide is consumed under control of DLD [PMID 15355973].
methacrylyl-CoA is consumed under control of ACADM; ECHS1 [PMID 9073515, 26251176].
(S)-methylmalonaldehydic acid is consumed under control of ABAT, ALDH2, ALDH6A1, AOX1.
(S)-3-hydroxyisobutyryl-CoA is consumed under control of HIBCH [PMID 8824301].
3-hydroxyisovaleryl-CoA is consumed under control of ECHS1.
2-oxoglutaric acid is consumed under control of ABAT, BCAT1.
(S)-3-hydroxyisobutyric acid is consumed under control of ECHS1, HIBADH.
Coenzyme A is used to produce 2-methylbutanoyl-CoA, NADH, acetyl-CoA, dihydrolipoamide, hydrogencarbonate, isobutyryl-CoA, isovaleryl-CoA, propionyl-CoA.
Each of acetoacetic acid, succinyl-CoA is used to produce acetoacetyl-CoA, succinic acid.
acetoacetyl-CoA is used to produce (3S)-3-hydroxy-3-methylglutaryl-CoA, Coenzyme A.
acetyl-CoA is used to produce (3S)-3-hydroxy-3-methylglutaryl-CoA, Coenzyme A, acetoacetyl-CoA.
water is used to produce (3S)-3-hydroxy-3-methylglutaryl-CoA, Coenzyme A, NADH, methylmalonic acid, propionyl-CoA; hydrogencarbonate [PMID 7011879, 7574487, 7672338, 10677517, 10938543, 11101628 and 10 more].
(2S,3S)-3-hydroxy-2-methylbutanoyl-CoA is used to produce 2-methylacetoacetyl-CoA [PMID 12696021, 15342248].
(R)-methylmalonyl-CoA is used to produce succinyl-CoA.
(S)-methylmalonyl-CoA is used to produce (R)-methylmalonyl-CoA [PMID 11481338, 13934211].
(3S)-3-hydroxy-3-methylglutaryl-CoA is used to produce acetoacetic acid [PMID 8440722]; acetyl-CoA.
2-methylacetoacetyl-CoA is used to produce acetyl-CoA; (2S,3S)-3-hydroxy-2-methylbutanoyl-CoA [PMID 12696021, 15342248]; propionyl-CoA [PMID 17371050].
2-methylbutanoyl-CoA is used to produce 2-methylcrotonoyl-CoA.
2-methylcrotonoyl-CoA is used to produce (2S,3S)-3-hydroxy-2-methylbutanoyl-CoA, 2-methylbutanoyl-CoA.
isobutyryl-CoA is used to produce methacrylyl-CoA.
3-methylbut-2-enoyl-CoA is used to produce isovaleryl-CoA, trans-3-methylglutaconyl-CoA.
Each of isovaleryl-CoA, 3-hydroxyisovaleryl-CoA is used to produce 3-methylbut-2-enoyl-CoA.
trans-3-methylglutaconyl-CoA is used to produce (3S)-3-hydroxy-3-methylglutaryl-CoA.
propionyl-CoA is used to produce (S)-methylmalonyl-CoA [PMID 6765947, 13752080, 16023992].
L-leucine is used to produce 4-methyl-2-oxopentanoic acid, L-glutamic acid.
NAD(+) is used to produce NADH, hydrogencarbonate, hydron, lipoamide, methylmalonic acid, propionyl-CoA.
L-glutamic acid is used to produce (S)-3-aminoisobutyric acid, 2-oxoglutaric acid.
L-valine is used to produce 3-methyl-2-oxobutanoic acid, L-glutamic acid.
Each of 3-methyl-2-oxobutanoic acid, 3-methyl-2-oxovaleric acid is used to produce 2-methyl-1-hydroxypropylthiamine diphosphate.
L-isoleucine is used to produce 3-methyl-2-oxovaleric acid, L-glutamic acid.
lipoamide is used to produce S(8)-(2-methylbutanoyl)dihydrolipoamide, S(8)-(2-methylpropanoyl)dihydrolipoamide, S(8)-(3-methylbutanoyl)dihydrolipoamide [PMID 11839747, 12387880, 15576032]; thiamine(1+) diphosphate.
hydrogencarbonate is used to produce (S)-methylmalonyl-CoA; trans-3-methylglutaconyl-CoA [PMID 7356336, 11181649, 11406611, 16023992].
S(8)-(2-methylpropanoyl)dihydrolipoamide is used to produce isobutyryl-CoA; dihydrolipoamide [PMID 1429740, 1943690, 2699399, 7963542, 9665099, 10966480].
dihydrolipoamide is used to produce NADH, hydron; lipoamide [PMID 15355973].
S(8)-(3-methylbutanoyl)dihydrolipoamide is used to produce isovaleryl-CoA; dihydrolipoamide [PMID 1943690].
methacrylyl-CoA is used to produce isobutyryl-CoA; (S)-3-hydroxyisobutyryl-CoA [PMID 9073515, 26251176].
(S)-methylmalonaldehydic acid is used to produce (S)-3-aminoisobutyric acid, 2-oxoglutaric acid, NADH, hydrogen peroxide, hydrogencarbonate, methylmalonic acid, propionyl-CoA.
(S)-3-hydroxyisobutyryl-CoA is used to produce (S)-3-hydroxyisobutyric acid, Coenzyme A.
S(8)-(2-methylbutanoyl)dihydrolipoamide is used to produce 2-methylbutanoyl-CoA; dihydrolipoamide [PMID 1943690].
methylmalonic acid is used to produce (R)-methylmalonyl-CoA.
2-oxoglutaric acid is used to produce (S)-methylmalonaldehydic acid, 3-methyl-2-oxobutanoic acid, 3-methyl-2-oxovaleric acid, 4-methyl-2-oxopentanoic acid, L-glutamic acid.
(S)-3-aminoisobutyric acid is used to produce (S)-methylmalonaldehydic acid, L-glutamic acid.
(S)-3-hydroxyisobutyric acid is used to produce (S)-methylmalonaldehydic acid.
4-methyl-2-oxopentanoic acid is used to produce 3-Methyl-1-hydroxybutyl-ThPP.
2-methyl-1-hydroxypropylthiamine diphosphate is used to produce S(8)-(2-methylbutanoyl)dihydrolipoamide, S(8)-(2-methylpropanoyl)dihydrolipoamide, thiamine(1+) diphosphate.
3-Methyl-1-hydroxybutyl-ThPP is used to produce S(8)-(3-methylbutanoyl)dihydrolipoamide, thiamine(1+) diphosphate.
thiamine(1+) diphosphate is used to produce 2-methyl-1-hydroxypropylthiamine diphosphate, 3-Methyl-1-hydroxybutyl-ThPP.
ABAT controls production of (S)-3-aminoisobutyric acid, (S)-methylmalonaldehydic acid, 2-oxoglutaric acid, L-glutamic acid.
ACAA2 controls production of acetyl-CoA, propionyl-CoA.
ACAD8 controls production of methacrylyl-CoA [PMID 9889013, 11013134, 12359132, 14752098].
ACADM controls production of 2-methylbutanoyl-CoA, 2-methylcrotonoyl-CoA, 3-methylbut-2-enoyl-CoA, isobutyryl-CoA, isovaleryl-CoA; methacrylyl-CoA [PMID 11013134].
ACADS controls production of 2-methylcrotonoyl-CoA, methacrylyl-CoA.
ACADSB controls production of 2-methylcrotonoyl-CoA [PMID 10832746, 11013134]; methacrylyl-CoA.
ACAT1 controls production of Coenzyme A, acetoacetyl-CoA.
ALDH2 controls production of NADH, methylmalonic acid.
ALDH6A1 controls production of propionyl-CoA [PMID 1527093, 10947204]; NADH; hydrogencarbonate [PMID 10947204].
AOX1 controls production of hydrogen peroxide [PMID 43154, 6380540, 11050152, 11306106, 14709625, 22279051]; methylmalonic acid.
AUH controls production of (3S)-3-hydroxy-3-methylglutaryl-CoA [PMID 3082934, 12434311].
BCAT1 controls production of 3-methyl-2-oxovaleric acid, 4-methyl-2-oxopentanoic acid, L-glutamic acid; 3-methyl-2-oxobutanoic acid [PMID 16141215].
BCKDHA controls production of 2-methyl-1-hydroxypropylthiamine diphosphate, 3-Methyl-1-hydroxybutyl-ThPP, S(8)-(2-methylbutanoyl)dihydrolipoamide, S(8)-(2-methylpropanoyl)dihydrolipoamide, S(8)-(3-methylbutanoyl)dihydrolipoamide, thiamine(1+) diphosphate.
BCKDHB controls production of S(8)-(2-methylpropanoyl)dihydrolipoamide [PMID 2699399, 9665099]; 2-methyl-1-hydroxypropylthiamine diphosphate, 3-Methyl-1-hydroxybutyl-ThPP, S(8)-(2-methylbutanoyl)dihydrolipoamide, S(8)-(3-methylbutanoyl)dihydrolipoamide, thiamine(1+) diphosphate.
DBT controls production of 2-methylbutanoyl-CoA, dihydrolipoamide, isobutyryl-CoA, isovaleryl-CoA.
DLD controls production of NADH, hydron; lipoamide [PMID 15355973].
ECHS1 controls production of (2S,3S)-3-hydroxy-2-methylbutanoyl-CoA, (S)-methylmalonaldehydic acid, 3-methylbut-2-enoyl-CoA; (S)-3-hydroxyisobutyryl-CoA [PMID 9073515, 26251176].
HIBADH controls production of (S)-methylmalonaldehydic acid.
HIBCH controls production of (S)-3-hydroxyisobutyric acid, Coenzyme A.
HMGCL controls production of acetoacetic acid [PMID 8440722]; acetyl-CoA.
HMGCS2 controls production of Coenzyme A; (3S)-3-hydroxy-3-methylglutaryl-CoA [PMID 1358203, 7893153, 11479731].
HSD17B10 controls production of (2S,3S)-3-hydroxy-2-methylbutanoyl-CoA; 2-methylacetoacetyl-CoA [PMID 12696021, 15342248].
IVD controls production of 3-methylbut-2-enoyl-CoA.
Each of MCCC1, MCCC2 controls production of trans-3-methylglutaconyl-CoA [PMID 7356336, 11170888, 11181649, 11406611, 16023992].
MCEE controls production of (R)-methylmalonyl-CoA [PMID 11481338, 13934211].
MMUT controls production of succinyl-CoA.
OXCT1 controls production of acetoacetyl-CoA, succinic acid.
Each of PCCA, PCCB controls production of (S)-methylmalonyl-CoA [PMID 6765947, 13752080, 16023992].
Coenzyme A reacts with (S)-methylmalonaldehydic acid, 2-methylacetoacetyl-CoA, NAD(+), S(8)-(2-methylbutanoyl)dihydrolipoamide, S(8)-(2-methylpropanoyl)dihydrolipoamide, S(8)-(3-methylbutanoyl)dihydrolipoamide, water.
acetoacetic acid reacts with succinyl-CoA.
acetoacetyl-CoA reacts with acetyl-CoA, water.
acetyl-CoA reacts with water.
water reacts with (S)-methylmalonaldehydic acid, NAD(+).
Each of 3-methylbut-2-enoyl-CoA, propionyl-CoA reacts with hydrogencarbonate.
Each of L-leucine, L-valine, L-isoleucine reacts with 2-oxoglutaric acid.
NAD(+) reacts with (S)-methylmalonaldehydic acid, dihydrolipoamide.
L-glutamic acid reacts with (S)-methylmalonaldehydic acid.
Each of 3-methyl-2-oxobutanoic acid, 3-methyl-2-oxovaleric acid, 4-methyl-2-oxopentanoic acid reacts with thiamine(1+) diphosphate.
lipoamide reacts with 2-methyl-1-hydroxypropylthiamine diphosphate, 3-Methyl-1-hydroxybutyl-ThPP.
2-oxoglutaric acid reacts with (S)-3-aminoisobutyric acid.
2-methyl-1-hydroxypropylthiamine diphosphate reacts with 3-Methyl-1-hydroxybutyl-ThPP.
Found in complexes with one another: BCKDHA, BCKDHB [PMID 3593587, 10745006, 14681455, 17329260].

Genes (30): ABAT, ACAA2, ACAD8, ACADM, ACADS, ACADSB, ACAT1, ALDH2, ALDH6A1, AOX1, AUH, BCAT1, BCKDHA, BCKDHB, DBT, DLD, ECHS1, HIBADH, HIBCH, HMGCL, HMGCS2, HSD17B10, IVD, MCCC1, MCCC2, MCEE, MMUT, OXCT1, PCCA, PCCB
Small molecules (47): (2S,3S)-3-hydroxy-2-methylbutanoyl-CoA; (3S)-3-hydroxy-3-methylglutaryl-CoA; (R)-methylmalonyl-CoA; (S)-3-aminoisobutyric acid; (S)-3-hydroxyisobutyric acid; (S)-3-hydroxyisobutyryl-CoA; (S)-methylmalonaldehydic acid; (S)-methylmalonyl-CoA; 2-methyl-1-hydroxypropylthiamine diphosphate; 2-methylacetoacetyl-CoA; 2-methylbutanoyl-CoA; 2-methylcrotonoyl-CoA; 2-oxoglutaric acid; 3-Methyl-1-hydroxybutyl-ThPP; 3-hydroxyisovaleryl-CoA; 3-methyl-2-oxobutanoic acid; 3-methyl-2-oxovaleric acid; 3-methylbut-2-enoyl-CoA; 4-methyl-2-oxopentanoic acid; Coenzyme A; L-glutamic acid; L-isoleucine; L-leucine; L-valine; NAD(+); NADH; S(8)-(2-methylbutanoyl)dihydrolipoamide; S(8)-(2-methylpropanoyl)dihydrolipoamide; S(8)-(3-methylbutanoyl)dihydrolipoamide; acetoacetic acid; acetoacetyl-CoA; acetyl-CoA; dihydrolipoamide; hydrogen peroxide; hydrogencarbonate; hydron; isobutyryl-CoA; isovaleryl-CoA; lipoamide; methacrylyl-CoA; methylmalonic acid; propionyl-CoA; succinic acid; succinyl-CoA; thiamine(1+) diphosphate; trans-3-methylglutaconyl-CoA; water